Summary of the location pattern of CFP (blue), YFP (yellow), neuronal (PV) and activity markers (Arc) in the hippocampus
Visualizing BDNF Transcript Usage During Sound-Induced Memory Linked Plasticity. Lucas Matt, et al. Front Mol Neurosci. 2018;11:260. PMC6089339, F7

Summary of the location pattern of CFP (blue), YFP (yellow), neuronal (PV) and activity markers (Arc) in the hippocampus. Depicted is the situation in response to enriching or mild traumatic events (80/100 dB SPL) (A–C) or to severe traumatic/stressful events (120 dB SPL) (D–F). (A,D) Schematic drawing of the auditory pathway including hippocampal connections (red open arrow). (B,E) Schematic drawing of hippocampus with perforant path (PP). (C,D) Schematic drawing of dendritic (BS) and somatic (BC) inhibitory inputs onto a pyramidal cell (PC). CFP, YFP, VGLUT1 (A, light green), GluA2 (A, light orange), Arc (B red dendrites), PV (B red filled circles), and the δ subunit containing GABAA receptors in PCs (green dots in C) were shown to be mobilized after exposure to 80 or 100 dB SPL (A–C) but not to 120 dB SPL (D–F). (C,F) The cooperative transcript-specific BDNF release may drive a long-lasting reduction of dendritic (C, α1 subunit containing GABAA receptors, white small dots) and increase of perisomatic inhibition (C, δ subunit containing GABAA receptors, green small dots) of CA1 PC by PV expressing inhibitory interneurons (BS, BC) and in parallel possibly improve the recruitment of vascularization (B,E, blood vessels). This central facilitating or adaptive responsiveness (A–C, solid red arrow indicating increased input activity) is severely hampered when a critical damage of peripheral auditory input occurs (D–F discontinuous red lined arrow). ⊕ symbol indicates increased output activity in 80 or 100 dB SPL exposed animals (C). Green dots in (C) represent δ subunit containing GABAA receptors in SP, green dots in (F) represent α1 subunit containing GABAA receptors in SR. AC, auditory cortex; AN, Auditory nerve; BC, basket cell; BS, bistratified cell; CA3-SC, excitatory input from CA3 Schaffer collaterals; CN, cochlear nucleus; DG, dentate gyrus; EC, entorhinal cortex; FH, fissura hippocampalis; GC, granule cell; IC, inferior colliculus; MF, mossy fibers; SC, Schaffer collaterale; SG, stratum granulare; SL, stratum lucidum; SM, stratum moleculare; SO, stratum oriens; SOC, superior olivary complex; SP, stratum pyramidale; SR, stratum radiatum; SU, subiculum.

Possible Homo sapiens genes, matched automatically to the figure's text: CFP, CA1, BDNF, FH, PC, CA3, GC, AN, ARC
Possible Mus musculus genes, matched automatically to the figure's text: Spl, Cfp, Bdnf, su, ac, sc, fh, pc, soc, Od, Gc, Arc
